Data on one enzyme class from the literature (BRENDA) (part 1 of 6)
Reaction: ATP + L-aspartate + tRNAAsp = AMP + diphosphate + L-aspartyl-tRNAAsp

Reaction and mechanism:
- ATP + L-aspartate + tRNAAsp = AMP + diphosphate + L-aspartyl-tRNAAsp (Asn binding sites K198 and H449, binding mechanism and free energies); Escherichia coli [Archontis 2001]
- ATP + L-aspartate + tRNAAsp = AMP + diphosphate + L-aspartyl-tRNAAsp (RNA-binding motif XSKXXLKKXK); Saccharomyces cerevisiae [Frugier 2003]
- ATP + L-aspartate + tRNAAsp = AMP + diphosphate + L-aspartyl-tRNAAsp (active site residues); Thermus thermophilus [Berthet-Colominas 1998]
- ATP + L-aspartate + tRNAAsp = AMP + diphosphate + L-aspartyl-tRNAAsp (active site structure); Escherichia coli [Rees 2000]
- ATP + L-aspartate + tRNAAsp = AMP + diphosphate + L-aspartyl-tRNAAsp (active site structure, AspRS substrate recognition and chiral specificity of wild-type enzyme and mutant Q199E, substrate binding in regular versus inverted orientation, overview); Escherichia coli [Thompson 2007]
- ATP + L-aspartate + tRNAAsp = AMP + diphosphate + L-aspartyl-tRNAAsp (active site structure, ligand and substrate binding, and reaction mechanism); Escherichia coli [Thompson 2006]
- ATP + L-aspartate + tRNAAsp = AMP + diphosphate + L-aspartyl-tRNAAsp (conserved amino acid residues of functional importance in consensus motifs: Pro227 in motif 1, Arg332 and Glu334 in motif 2, Gly675, Gly679, Asp681, Arg682, and Pro700 in motif 3); Thermus thermophilus [Becker 2000]
- ATP + L-aspartate + tRNAAsp = AMP + diphosphate + L-aspartyl-tRNAAsp (conserved amino acid residues of functional importance in consensus motifs: Pro227 in motif 1, Arg332 and Glu334 in motif 2, Gly675, Gly679, Glu681, Arg682, and Pro700 in motif 3); Thermus thermophilus [Becker 2000]
- ATP + L-aspartate + tRNAAsp = AMP + diphosphate + L-aspartyl-tRNAAsp (determination of structural features for discriminating or nondiscriminating aminoacylation activity); Thermus thermophilus, Thermococcus kodakarensis [Charron 2003]
- ATP + L-aspartate + tRNAAsp = AMP + diphosphate + L-aspartyl-tRNAAsp (mechanism); Saccharomyces cerevisiae [Eriani 1999]
- ATP + L-aspartate + tRNAAsp = AMP + diphosphate + L-aspartyl-tRNAAsp (mechanism, active site structure, substrate binding, simulations of binding and free energy); Thermus thermophilus, Saccharomyces cerevisiae [Archontis 1998]
- ATP + L-aspartate + tRNAAsp = AMP + diphosphate + L-aspartyl-tRNAAsp (mechanism, active site structure, substrate binding, simulations of binding and free energy, protein-ligand modeling); Escherichia coli [Archontis 1998]
- ATP + L-aspartate + tRNAAsp = AMP + diphosphate + L-aspartyl-tRNAAsp (pathway for tRNA binding and recognition is proposed); Thermus thermophilus [Briand 2000]
- ATP + L-aspartate + tRNAAsp = AMP + diphosphate + L-aspartyl-tRNAAsp (protein-RNA recognition mechanism, backbone interactions are an important functional component of the tRNA synthetase interaction); Escherichia coli [Choi 2003]

Natural substrates and products:
- AspRS mediates stimulation of lysyl-tRNA synthetase, KRShe, with 40% stimulation when eight fold excess of AspRS is present. The non-synthetase protein from the multi-synthetase complex p38 inhibits the AspRS-mediated stimulation; Homo sapiens [Guzzo 2008]
- aspartyl- and asparaginyl-tRNA synthetases have evolved relatively recently from a comon ancestor; Thermus thermophilus [Berthet-Colominas 1998]
- in Thermus thermophilus Asn-tRNAAsn is formed indirectly via a two-step pathway whereby tRNAAsn is mischarged with Asp that will subsequently be amidated into Asn by an amidotransferase.The non-discriminating aspartyl-tRNA synthetase, the trimeric GatCAB tRNA-dependent amidotransferase and the tRNAAsn promoting this pathway assemble into a ribonucleoprotein particle termed transamidosome, analysis of the mechanism of Asn-tRNAAsn formation by the transamidosome, overview; Thermus thermophilus, Thermus thermophilus HB8 / ATCC 27634 / DSM 579 [Bailly 2008]
- misaspartylation of tRNAAsn and tRNAGlu does not exist in vivo; Saccharomyces cerevisiae [Ryckelynck 2008]
- mutations in the DARS2 gene cause the autosomal recessive disorder leukoencephalopathy with brainstem and spinal cord involvement and lactate elevation, overview; Homo sapiens [Uluc 2008]
- no acylation with L-aspartate of tRNAAsn, enzyme is discriminating, because it forms Asn-tRNAAsn by direct aminoacylation, not via the intermediate of Asp-tRNAAsn, and it contains no Asp-tRNAAsn amidotransferase; Thermococcus kodakarensis, Ferroplasma acidarmanus [Tumbula-Hansen 2002]
- the N-terminal extension of the enzyme is involved in the transfer of Asp-tRNAAsp to elongation factor alpha1, the structural switch model supports the direct transfer mechanism; Homo sapiens [Cheong 2003]
- the enzyme also binds to its mRNA via its N-terminal extension of 70 amino acid residues and the anticodon-binding module, which has a regulatory function on the expression of the enzyme; Saccharomyces cerevisiae [Frugier 2003]
- ATP + L-aspartate + tRNAAsn -> AMP + diphosphate + L-aspartyl-tRNAAsn; Helicobacter pylori [Fuengfuloy 2013]
- ATP + L-aspartate + tRNAAsn -> AMP + diphosphate + L-aspartyl-tRNAAsn (non-discriminating AspRS2); Thermus thermophilus, Thermus thermophilus HB8 / ATCC 27634 / DSM 579 [Bailly 2008]
- ATP + L-aspartate + tRNAAsn -> AMP + diphosphate + L-aspartyl-tRNAAsn (the archaeal AspRS enzyme is nondiscriminating, which means that it forms Asp-tRNAAsp and Asp-tRNAAsn, which is the intermediate in AsntRNAAsn generation by ASp-tRNAAsn amidotransferase, in contrary bacterial enzymes are discriminating ones); Methanothermobacter thermautotrophicus [Tumbula-Hansen 2002]
- ATP + L-aspartate + tRNAAsn -> AMP + diphosphate + L-aspartyl-tRNAAsn (the archaeal AspRS2 enzyme is discriminating, which means that it forms only Asp-tRNAAsp and not Asp-tRNAAsn, the L1 loop exchange mutant is rendered non-dicriminating); Thermococcus kodakarensis [Charron 2003]
- ATP + L-aspartate + tRNAAsn -> AMP + diphosphate + L-aspartyl-tRNAAsn (the archaeal AspRS2 enzyme is nondiscriminating, which means that it forms Asp-tRNAAsp and Asp-tRNAAsn); Thermus thermophilus [Charron 2003]
- ATP + L-aspartate + tRNAAsp -> AMP + diphosphate + aspartyl-tRNAAsp; Francisella tularensis, Escherichia coli, Homo sapiens [Metlitskaya 2006, Thompson 2007, Guzzo 2007]
- ATP + L-aspartate + tRNAAsp -> AMP + diphosphate + aspartyl-tRNAAsp (enzyme deficiency or mutation is involved in development of autosomal recessive disease leukoencephalopathy with brain stem and spinal cord involvement and lactate elevation, i.e. LBSL, often manifesting in early childhood, overview); Homo sapiens [Scheper 2007]
- ATP + L-aspartate + tRNAAsp -> AMP + diphosphate + L-aspartyl-tRNAAsp; Thermus thermophilus, Thermus thermophilus HB8 / ATCC 27634 / DSM 579, Methanothermobacter thermautotrophicus, Thermococcus kodakarensis, Ferroplasma acidarmanus, Saccharomyces cerevisiae, Homo sapiens, Escherichia coli, Bos taurus, Pseudomonas aeruginosa, Trypanosoma brucei, Plasmodium falciparum, Mus musculus, Entamoeba histolytica, Brugia malayi, Helicobacter pylori, Helicobacter pylori ATCC 700392, Mycoplasma pneumoniae, Arabidopsis thaliana, Mycolicibacterium smegmatis, Mycobacterium tuberculosis, Mycobacterium tuberculosis H37Rv, Oryza sativa Japonica Group [Becker 2000, Tumbula-Hansen 2002, Charron 2001, Zhu 2001, Charron 2002, Wolfson 1999, Berthet-Colominas 1998, Charron 2003, Cheong 2003, Ryckelynck 2003, Eriani 1999, Briand 2000, Rees 2000, Sauter 2000, Archontis 2001, Frugier 2003, Guzzo 2008, Kazakov 2008, Uluc 2008, Bailly 2008, Thompson 2008, Messmer 2009, Charriere 2009, Bour 2009, Ul-Haq 2010]
- ATP + L-aspartate + tRNAAsp -> AMP + diphosphate + L-aspartyl-tRNAAsp; further papers [Merritt 2010, van Berge 2013, Kron 2013, Neuenfeldt 2013, Fuengfuloy 2013, Kim 2013, Songsiriritthigul 2017, Schwenzer 2014, Nair 2016, Luna 2014, Gurcha 2014, Liu 2022]
- ATP + L-aspartate + tRNAAsp -> AMP + diphosphate + L-aspartyl-tRNAAsp (protein-RNA recognition between the enzyme and tRNA is highly specific and essential for cell viability); Escherichia coli [Choi 2003]
- ATP + L-aspartate + tRNAAsp -> AMP + diphosphate + L-aspartyl-tRNAAsp (specific amino acid binding by the enzyme is required for correct translation of the genetic code); Thermus thermophilus, Escherichia coli, Saccharomyces cerevisiae [Archontis 1998]
- ATP + L-aspartate + tRNAAsp -> AMP + diphosphate + L-aspartyl-tRNAAsp (the yeast AspRS not only binds and aminoacylates tRNAAsp but also binds its yeast mRNA and initiates retro-inhibition of its expression, overview); Saccharomyces cerevisiae [Ryckelynck 2008]

Enzyme: EC 6.1.1.12: aspartate-tRNA ligase.
Class: Ligases > Forming carbon-oxygen bonds > Ligases forming aminoacyl-tRNA and related compounds
Synonyms: Antigen T5, AsnRS, Asp-RS, ASPA, Aspartate--tRNA ligase, Aspartic acid translase, Aspartyl ribonucleate synthetase, Aspartyl ribonucleic synthetase, aspartyl ribonuleic synthetase, Aspartyl-transfer ribonucleic acid synthetase, Aspartyl-transfer RNA synthetase, Aspartyl-tRNA synthetase, AspRS, Bt cyt-AspRS, cytoplasmic aspartyl-tRNA synthetase, D-AspRS, DARS2, discriminating aspartyl-tRNA synthetase, discriminating AspRS, DRS, Drs2, Ec AspRS, HS cyt-AspRS, Hs mt-AspRS, hsAspRS, mAspRS, mitochondrial aspartyl-tRNA synthetase, mmAspRS, mt-AspRS, non-discriminating aspartyl-tRNA synthetase, non-discriminating AspRS, Pa AspRS, Synthetase, aspartyl-transfer ribonucleate, Tb-AspRS1, Tb-AspRS2, TK0492
BRENDA pathways: aspartate and asparagine metabolism
KEGG pathways: Aminoacyl-tRNA biosynthesis
MetaCyc pathways: tRNA charging
Protein:
- Bos taurus, Escherichia coli, Bacteria, Mammalia, Saccharomyces cerevisiae, Ovis aries, Thermus thermophilus, Thermus thermophilus HB8 / ATCC 27634 / DSM 579, Lactiplantibacillus plantarum, Vigna radiata var. radiata, Saccharomyces cerevisiae C836, Escherichia coli B / ATCC 11303, Sus scrofa, Haloarcula marismortui, Mus musculus, Rattus norvegicus, Ferroplasma acidarmanus, Methanothermobacter thermautotrophicus, Thermococcus kodakarensis, Homo sapiens, Escherichia coli TG1, Pseudomonas aeruginosa, Brugia malayi, Helicobacter pylori, Mycoplasma pneumoniae, Arabidopsis thaliana, Mycolicibacterium smegmatis [Walker 1983, Eiler 1992, Escalante 1993, Cavarelli 1993, Mirande 1992, Agou 1996, Becker 1997, Delarue 1994, Norton 1963, Lea 1973, Gangloff 1973, Akesson 1978, Dietrich 1980, Drocourt 1980, Vellekamp 1981, Vellekamp 1983, Lorber 1983, Ruff 1988, Goldgur 1994, Norcum 1989, Sivaram 1988, Tumbula-Hansen 2002, Wolfson 1999, Charron 2003, Cheong 2003]
- further papers [Ryckelynck 2003, Archontis 1998, Archontis 2001, Choi 2003, Bonnefond 2005, Bernier 2005, Brevet 2003, Martin 2004, Guzzo 2007, Guzzo 2008, Petit 2008, Kazakov 2008, Ryckelynck 2008, Messmer 2009, Bour 2009, Kron 2013, Neuenfeldt 2013, Fuengfuloy 2013, Schwenzer 2014, Nair 2016, Luna 2014, Gurcha 2014]
- class IIb aminoacyl-tRNA synthetase; Thermus thermophilus [Berthet-Colominas 1998]
- cultivar Nipponbare; Oryza sativa Japonica Group [Liu 2022]
- dimeric class II aspartyl-tRNA synthetase; Saccharomyces cerevisiae [Frugier 2003]
- expression COS cells; Homo sapiens [Escalante 1994]
- gene DARS2; Homo sapiens [Scheper 2007]
- gene DARS2; male, DARS2 gene; Homo sapiens [Uluc 2008]
- gene aspS; Francisella tularensis, Escherichia coli [Metlitskaya 2006, Thompson 2008]
- gene aspS2; Thermus thermophilus, Thermus thermophilus HB8 / ATCC 27634 / DSM 579 [Bailly 2008]
- isozyme AspRS1; Thermus thermophilus [Zhu 2001, Charron 2002]
- isozyme AspRS2; Thermus thermophilus [Charron 2001, Charron 2003]
- mutants with substituted His residues, expressed in Escherichia coli; Saccharomyces cerevisiae [Gasparini 1991]
- native and Pro273Gly mutant; Saccharomyces cerevisiae [Eriani 1993]
- native form and truncated form that has lost the first 50-64 residues; Saccharomyces cerevisiae [Lorber 1988]
- native recombinant AspRS from rat and the N-terminal truncated derivatives AspRS-DELTA20 and AspRS-DELTA36, expressed in yeast; Rattus norvegicus [Agou 1997]
- overexpressed in Escherichia coli; Pyrococcus sp., Pyrococcus sp. KOD1 [Fujiwara 1996]
- overproduced in Escherichia coli; Thermus thermophilus [Moreno 2005]
- overproducing strain, wild-type and thermosensitive mutant, resulting in substitution of Pro555 by Ser; Escherichia coli [Martin 1997]
- prokaryotic dimeric class IIb aspartyl-tRNA synthetase; Thermus thermophilus [Briand 2000]
- purified recombinant enzyme from overexpression; Escherichia coli [Rees 2000]
- recombinant purified enzyme; Saccharomyces cerevisiae [Eriani 1999]
- wild-type and N-terminal 32-residue truncated form (hDRS delta 32) expressed in Escherichia coli; Homo sapiens [Escalante 1993, Fujiwara 1996]
- wild-type and mutant enzyme with a deletion of 34 amino acids from its N-terminus; Rattus norvegicus [Mirande 1992]
- wild-type and two truncated forms lacking 20 or 36 amino acid residues from their amino-terminal polypeptide extension, overexpressed in Saccharomyces cerevisiae; Rattus norvegicus [Agou 1996]
- wild-type, C-terminal, and N-terminal truncated forms; Saccharomyces cerevisiae [Eriani 1991]
- aspS (P21889); Escherichia coli [Thompson 2006, Thompson 2007]
- aspS (P36419); Thermus thermophilus HB8 / ATCC 27634 / DSM 579, Thermus thermophilus VK-1 [Poterszman 1993]
- aspS (P36419) (aspS (P36419): overexpressed in Escherichia coli); Thermus thermophilus [Poterszman 1993]
- aspS (P36419), aspS2 (Q5SIC2) (aspS (P36419): Asp-tRNA synthetase AspRS1; aspS2 (Q5SIC2): Asp-tRNA synthetase AspRS2); Thermus thermophilus, Thermus thermophilus HB8 / ATCC 27634 / DSM 579 [Becker 2000]
- aspS (P56459); Helicobacter pylori, Helicobacter pylori ATCC 700392 [Songsiriritthigul 2017]
- aspS (P9WFW3); Mycobacterium tuberculosis, Mycobacterium tuberculosis H37Rv [Gurcha 2014]
- aspS (Q52428); Thermococcus kodakarensis [Fujiwara 1996, Tumbula-Hansen 2002, Feng 2003, Imanaka 1995]
- C4LZN0; Entamoeba histolytica [Merritt 2010]
- DARS1 (P14868); Homo sapiens [Ul-Haq 2010, Kim 2013]
- Dars1 (Q922B2); Mus musculus [Ul-Haq 2010]
- DARS2 (Q6PI48); Homo sapiens [van Berge 2013, Neuenfeldt 2013]
- DARS2 (Q6PI48) (gene DARS2); Homo sapiens [Messmer 2011]
- DPS1 (P04802); Saccharomyces cerevisiae [Ryckelynck 2005]
- DPS1 (P04802) (dimeric class II aspartyl-tRNA synthetase); Saccharomyces cerevisiae [Sauter 2000]
- PF3D7_0102900 (Q8I2B1); Plasmodium falciparum [Bour 2009]
- Tb10.70.6800 (Q38CB4), Tb06.28P18.1030;Tb927.6.1880 (Q585M3); Trypanosoma brucei [Charriere 2009]

References:
[Walker 1983] Walker, E.J.; Treacy, G.B.; Jeffrey, P.D. Molecular weights of mitochondrial and cytoplasmic aminoacyl-tRNA synthetases of beef liver and their complexes (1983), Biochemistry, 22, 1934-1941.
[Martin 1997] Martin, F.; Sharples, G.J.; LLoyd, R.G.; Eiler, S.; Moras, D.; Gangloff, J.; Eriani, G. Characterization of a thermosensitive Escherichia coli aspartyl-tRNA synthetase mutant (1997), J. Bacteriol., 179, 3691-3696.
[Eiler 1992] Eiler, S.; Boeglin, M.; Martin, F.; Eriani, G.; Gangloff, J.; Thierry, J.C.; Moras, D. Crystallization of aspartyl-tRNA synthetase-tRNA(Asp) complex from Escherichia coli and first crystallographic results (1992), J. Mol. Biol., 224, 1171-1173.
[Escalante 1994] Escalante, C.; Qasba, P.K.; Yang, D.C. Expression of human aspartyl-tRNA synthetase in COS cells (1994), Mol. Cell. Biochem., 140, 55-63.
[Escalante 1993] Escalante, C.; Yang, D.C. Expression of human aspartyl-tRNA synthetase in Escherichia coli. Functional analysis of the N-terminal putative amphiphilic helix (1993), J. Biol. Chem., 268, 6014-6023.
[Cavarelli 1993] Cavarelli, J.; Rees, B.; Thierry, J.C.; Moras, D. Yeast aspartyl-tRNA synthetase: a structural view of the aminoacylation reaction (1993), Biochimie, 75, 1117-1123.
[Mirande 1992] Mirande, M.; Lazard, M.; Martinez, R.; Latreille, M.T. Engineering mammalian aspartyl-tRNA synthetase to probe structural features mediating its association with the multisynthetase complex (1992), Eur. J. Biochem., 203, 459-466.
[Eriani 1991] Eriani, G.; Prevost, G.; Kern, D.; Vincendon, P.; Dirheimer, G.; Gangloff, J. Cytoplasmic aspartyl-tRNA synthetase from Saccharomyces cerevisiae. Study of its functional organisation by deletion analysis (1991), Eur. J. Biochem., 200, 337-343.
[Agou 1996] Agou, F.; Waller, J.P.; Mirande, M. Expression of rat aspartyl-tRNA synthetase in Saccharomyces cerevisiae. Role of the NH2-terminal polypeptide extension on enzyme activity and stability (1996), J. Biol. Chem., 271, 29295-29303.
[Fujiwara 1996] Fujiwara, S.; Lee, S.; Haruki, M.; Kanaya, S.; Takagi, M.; Imanaka, T. Unusual enzyme characteristics of aspartyl-tRNA synthetase from hyperthermophilic archaeon Pyrococcus sp. KOD1 (1996), FEBS Lett., 394, 66-70.
[Poterszman 1993] Poterszman, A.; Plateau, P.; Moras, D.; Blanquet, S.; Mazauric, M.H.; Kreutzer, R.; Kern, D. Sequence, overproduction and crystallization of aspartyl-tRNA synthetase from Thermus thermophilus (1993), FEBS Lett., 325, 183-186.
[Becker 1997] Becker, H.D.; Reinbolt, J.; Kreutzer, R.; Giege, R.; Kern, D. Existence of two distinct aspartyl-tRNA synthetases in Thermus thermophilus. Structural and biochemical properties of the two enzymes (1997), Biochemistry, 36, 8785-8797.
[Gasparini 1991] Gasparini, S.; Vincendon, P.; Eriani, G.; Gangloff, J.; Boulanger, Y.; Reinbolt, J.; Kern, D. Identification of structurally and functionally important histidine residues in cytoplasmic aspartyl-tRNA synthetase from Saccharomyces cerevisiae (1991), Biochemistry, 30, 4284-4289.
[Agou 1997] Agou, F.; Mirande, M. Aspartyl-tRNA synthetase from rat. In vitro functional analysis of its assembly into multisynthetase complex (1997), Eur. J. Biochem., 243, 259-267.
[Delarue 1994] Delarue, M.; Poterszman, A.; Nikonov, S.; Garber, M.; Moras, D.; Thierry, J.C. Crystal structure of a prokaryotic aspartyl tRNA-synthetase (1994), EMBO J., 13, 3219-3229.
[Eriani 1993] Eriani, G.; Caravelli.J.; Martin, F.; Dirheimer, G.; Moras, D. Role of dimerization in yeast aspartyl-tRNA synthetase and importance of the class II invariant proline (1993), Proc. Natl. Acad. Sci. USA, 90, 10816-10820.
[Norton 1963] Norton, S.J.; Ravel, J.M.; Lee, C.; Shive, W. Purification and properties of the aspartyl ribonucleic acid synthetase of Lactobacillus arabinosus (1963), J. Biol. Chem., 238, 269-274.
[Lea 1973] Lea, P.J.; Fowden, L. Amino acid substrate specificity of asparaginyl-, aspartyl- and glutaminyl-tRNA synthetase isolated from higher plants (1973), Phytochemistry, 12, 1903-1916.
[Gangloff 1973] Gangloff, J; Dirheimer, G. Studies on aspartyl-tRNA synthetase from baker's yeast. I. Purification and properties of the enzyme (1973), Biochim. Biophys. Acta, 294, 263-272.
[Akesson 1978] Akesson, B.; Lundvik, L. Simultaneous purification and some properties of aspartate:tRNA ligase and seven other amino-acid:tRNA ligases from Escherichia coli (1978), Eur. J. Biochem., 83, 29-36.
[Dietrich 1980] Dietrich, A.; Giege, R.; Comarmond, M.B.; Thierry, J.C.; Moras, D. Crystallographic studies on the aspartyl-tRNA synthetase-tRNAAsp system from yeast (1980), J. Mol. Biol., 138, 129-135.
[Drocourt 1980] Drocourt, J.L.; Gangloff, J.; Dirheimer, G.; Thang, M.N. Interaction of yeast arginyl-tRNA synthetase and aspartyl-tRNA synthetase with blue-dextran Sepharose: assignement of the blue-dextran binding site on the synthetase (1980), Biochem. Biophys. Res. Commun., 97, 787-793.
[Vellekamp 1981] Vellekamp, G.J.; Kull, F.J. Allotropism in aspartyl-tRNA synthetase from porcine thyroid (1981), Eur. J. Biochem., 118, 261-269.
[Vellekamp 1983] Vellekamp, G.J.; Coyle, C.L.; Kull, F.J. Low molecular weight aspartyl-tRNA synthetase from porcine thyroid. Purification, characterization, and heterogeneity (1983), J. Biol. Chem., 258, 8195-8200.
[Lorber 1983] Lorber, B.; Kern, D.; Dietrich, A.; Gangloff, J.; Ebel, J.P.; Giege, R. Large scale purification and structural properties of yeast aspartyl-tRNA synthetase (1983), Biochem. Biophys. Res. Commun., 117, 259-267.
[Lorber 1988] Lorber, B.; Mejdoub, H.; Reinbolt, J.; Boulanger, Y.; Giege, R. Properties of N-terminal truncated yeast aspartyl synthetase and structural characteristics of the cleaved domain (1988), Eur. J. Biochem., 174, 155-161.
[Ruff 1988] Ruff, M.; Cavarelli, J.; Mikol, V.; Lorber, B.; Mitschler, A.; Giege, R.; Thierry, J.C.; Moras, D. A high resolution diffracting crystal form of the complex between yeast tRNAAsp and aspartyl-tRNA synthetase (1988), J. Mol. Biol., 201, 235-236.
[Goldgur 1994] Goldgur, Y.; Safro, M. Aminoacyl-tRNA synthetases from Haloarcula marismortui: an evidence for a multienzyme complex in a procaryotic system (1994), Biochem. Mol. Biol. Int., 32, 1075-1083.
[Norcum 1989] Norcum, M.T. Isolation and electron microscopic characterization of the high molecular mass aminoacyl-tRNA synthetase complex from murine erythroleukemia cells (1989), J. Biol. Chem., 264, 15043-15051.
[Sivaram 1988] Sivaram, P.; Vellekamp, G.; Deutscher, M.P. A role for lipids in the functional and structural properties of the rat liver aminoacyl-tRNA synthetase complex (1988), J. Biol. Chem., 263, 18891-18896.
[Becker 2000] Becker, H.D.; Roy, H.; Moulinier, L.; Mazauric, M.H.; Keith, G.; Kern, D. Thermus thermophilus contains an eubacterial and an archaebacterial aspartyl-tRNA synthetase (2000), Biochemistry, 39, 3216-3230.
[Tumbula-Hansen 2002] Tumbula-Hansen, D.; Feng, L.; Toogood, H.; Stetter, K.O.; Söll, D. Evolutionary divergence of the archaeal aspartyl-tRNA synthetases into discriminating and nondiscriminating forms (2002), J. Biol. Chem., 277, 37184-37190.
[Charron 2001] Charron, C.; Roy, H.; Lorber, B.; Kern, D.; Giege, R. Crystallization and preliminary X-ray diffraction data of the second and archaebacterial-type aspartyl-tRNA synthetase from Thermus thermophilus (2001), Acta Crystallogr. Sect. D, 57, 1177-1179.
[Zhu 2001] Zhu, D.W.; Lorber, B.; Sauter, C.; Ng, J.D.; Benas, P.; Le Grimellec, C.; Giege, R. Growth kinetics, diffraction properties and effect of agarose on the stability of a novel crystal form of Thermus thermophilus aspartyl-tRNA synthetase-1 (2001), Acta Crystallogr. Sect. D, 57, 552-558.
[Charron 2002] Charron, C.; Kern, D.; Giege, R. Crystal contacts engineering of aspartyl-tRNA synthetase from Thermus thermophilus: effects on crystallizability (2002), Acta Crystallogr. Sect. D, 58, 1729-1733.
[Wolfson 1999] Wolfson, A.D.; Khvorova, A.M.; Sauter, C.; Florentz, C.; Giege, R. Mimics of yeast tRNAAsp and their recognition by aspartyl-tRNA synthetase (1999), Biochemistry, 38, 11926-11932.
[Berthet-Colominas 1998] Berthet-Colominas, C.; Seignovert, L.; Hartlein, M.; Grotli, M.; Cusack, S.; Leberman, R. The crystal structure of asparaginyl-tRNA synthetase from Thermus thermophilus and its complexes with ATP and asparaginyl-adenylate: the mechanism of discrimination between asparagine and aspartic acid (1998), EMBO J., 17, 2947-2960.
[Charron 2003] Charron, C.; Roy, H.; Blaise, M.; Giege, R.; Kern, D. Non-discriminating and discriminating aspartyl-tRNA synthetases differ in the anticodon-binding domain (2003), EMBO J., 22, 1632-1643.
[Cheong 2003] Cheong, H.K.; Park, J.Y.; Kim, E.H.; Lee, C.; Kim, S.; Kim, Y.; Choi, B.S.; Cheong, C. Structure of the N-terminal extension of human aspartyl-tRNA synthetase: implications for its biological function (2003), Int. J. Biochem. Cell Biol., 35, 1548-1557.
[Ryckelynck 2003] Ryckelynck, M.; Giege, R.; Frugier, M. Yeast tRNA(Asp) charging accuracy is threatened by the N-terminal extension of aspartyl-tRNA synthetase (2003), J. Biol. Chem., 278, 9683-9690.
[Archontis 1998] Archontis, G.; Simonson, T.; Moras, D.; Karplus, M. Specific amino acid recognition by aspartyl-tRNA synthetase studied by free energy simulations (1998), J. Mol. Biol., 275, 823-846.
[Eriani 1999] Eriani, G.; Gangloff, J. Yeast aspartyl-tRNA synthetase residues interacting with tRNA(Asp) identity bases connectively contribute to tRNA(Asp) binding in the ground and transition-state complex and discriminate against non-cognate tRNAs (1999), J. Mol. Biol., 291, 761-773.
[Briand 2000] Briand, C.; Poterszman, A.; Eiler, S.; Webster, G.; Thierry, J.; Moras, D. An intermediate step in the recognition of tRNA(Asp) by aspartyl-tRNA synthetase (2000), J. Mol. Biol., 299, 1051-1060.
[Rees 2000] Rees, B.; Webster, G.; Delarue, M.; Boeglin, M.; Moras, D. Aspartyl tRNA-synthetase from Escherichia coli: flexibility and adaptability to the substrates (2000), J. Mol. Biol., 299, 1157-1164.
[Sauter 2000] Sauter, C.; Lorber, B.; Cavarelli, J.; Moras, D.; Giege, R. The free yeast aspartyl-tRNA synthetase differs from the tRNA(Asp)-complexed enzyme by structural changes in the catalytic site, hinge region, and anticodon-binding domain (2000), J. Mol. Biol., 299, 1313-1324.
[Archontis 2001] Archontis, G.; Simonson, T.; Karplus, M. Binding free energies and free energy components from molecular dynamics and Poisson-Boltzmann calculations. Application to amino acid recognition by aspartyl-tRNA synthetase (2001), J. Mol. Biol., 306, 307-327.
[Frugier 2003] Frugier, M.; Giege, R. Yeast aspartyl-tRNA synthetase binds specifically its own mRNA (2003), J. Mol. Biol., 331, 375-383.
[Choi 2003] Choi, H.; Gabriel, K.; Schneider, J.; Otten, S.; McClain, W.H. Recognition of acceptor-stem structure of tRNA(Asp) by Escherichia coli aspartyl-tRNA synthetase (2003), RNA, 9, 386-393.
[Moreno 2005] Moreno, A.; Theobald-Dietrich, A.; Lorber, B.; Sauter, C.; Giege, R. Effects of macromolecular impurities and of crystallization method on the quality of eubacterial aspartyl-tRNA synthetase crystals (2005), Acta Crystallogr. Sect. D, 61, 789-792.
[Bonnefond 2005] Bonnefond, L.; Fender, A.; Rudinger-Thirion, J.; Giege, R.; Florentz, C.; Sissler, M. Toward the full set of human mitochondrial aminoacyl-tRNA synthetases: characterization of AspRS and TyrRS (2005), Biochemistry, 44, 4805-4816.
[Bernier 2005] Bernier, S.; Akochy, P.M.; Lapointe, J.; Chenevert, R. Synthesis and aminoacyl-tRNA synthetase inhibitory activity of aspartyl adenylate analogs (2005), Bioorg. Med. Chem., 13, 69-75.
[Brevet 2003] Brevet, A.; Chen, J.; Commans, S.; Lazennec, C.; Blanquet, S.; Plateau, P. Anticodon Recognition in Evolution: Switching tRNA specificity of an aminoacyl-tRNA synthetase by site-directed (2003), J. Biol. Chem., 278, 30927-30935.
[Ryckelynck 2005] Ryckelynck, M.; Masquida, B.; Giege, R.; Frugier, M. An intricate RNA structure with two tRNA-derived motifs directs complex formation between yeast aspartyl-tRNA synthetase and its mRNA (2005), J. Mol. Biol., 354, 614-629.
[Martin 2004] Martin, F.; Barends, S.; Eriani, G. Single amino acid changes in AspRS reveal alternative routes for expanding its tRNA repertoire in vivo (2004), Nucleic Acids Res., 32, 4081-4089.
[Feng 2003] Feng, L.; Tumbula-Hansen, D.; Toogood, H.; Soll, D. Expanding tRNA recognition of a tRNA synthetase by a single amino acid change (2003), Proc. Natl. Acad. Sci. USA, 100, 5676-5681.
[Metlitskaya 2006] Metlitskaya, A.; Kazakov, T.; Kommer, A.; Pavlova, O.; Praetorius-Ibba, M.; Ibba, M.; Krasheninnikov, I.; Kolb, V.; Khmel, I.; Severinov, K. Aspartyl-tRNA synthetase is the target of peptide nucleotide antibiotic Microcin C (2006), J. Biol. Chem., 281, 18033-18042.
[Thompson 2006] Thompson, D.; Simonson, T. Molecular dynamics simulations show that bound Mg2+ contributes to amino acid and aminoacyl adenylate binding specificity in aspartyl-tRNA synthetase through long range electrostatic interactions (2006), J. Biol. Chem., 281, 23792-23803.
[Thompson 2007] Thompson, D.; Lazennec, C.; Plateau, P.; Simonson, T. Ammonium scanning in an enzyme active site. The chiral specificity of aspartyl-tRNA synthetase (2007), J. Biol. Chem., 282, 30856-30868.
[Scheper 2007] Scheper, G.C.; van der Klok, T.; van Andel, R.J.; van Berkel, C.G.; Sissler, M.; Smet, J.; Muravina, T.I.; Serkov, S.V.; Uziel, G.; Bugiani, M.; Schiffmann, R.; Kraegeloh-Mann, I.; Smeitink, J.A.; Florentz, C.; Van Coster, R.; Pronk, J.C.; van der Knaap, M.S. Mitochondrial aspartyl-tRNA synthetase deficiency causes leukoencephalopathy with brain stem and spinal cord involvement and lactate elevation (2007), Nat. Genet., 39, 534-539.
[Guzzo 2007] Guzzo, C.M.; Yang, D.C. Systematic analysis of fusion and affinity tags using human aspartyl-tRNA synthetase expressed in E. coli (2007), Protein Expr. Purif., 54, 166-175.
[Guzzo 2008] Guzzo, C.M.; Yang, D.C. Lysyl-tRNA synthetase interacts with EF1alpha, aspartyl-tRNA synthetase and p38 in vitro (2008), Biochem. Biophys. Res. Commun., 365, 718-723.
[Petit 2008] Petit, V.W.; Zirah, S.; Rebuffat, S.; Tabet, J.C. Collision induced dissociation-based characterization of nucleotide peptides: fragmentation patterns of microcin C7-C51, an antimicrobial peptide produced by Escherichia coli (2008), J. Am. Soc. Mass Spectrom., 19, 1187-1198.
[Kazakov 2008] Kazakov, T.; Vondenhoff, G.H.; Datsenko, K.A.; Novikova, M.; Metlitskaya, A.; Wanner, B.L.; Severinov, K. Escherichia coli peptidase A, B, or N can process translation inhibitor microcin C (2008), J. Bacteriol., 190, 2607-2610.
[Uluc 2008] Uluc, K.; Baskan, O.; Yildirim, K.A.; Ozsahin, S.; Koseoglu, M.; Isak, B.; Scheper, G.C.; Gunal, D.I.; van der Knaap, M.S. Leukoencephalopathy with brain stem and spinal cord involvement and high lactate: a genetically proven case with distinct MRI findings (2008), J. Neurol. Sci., 273, 118-122.
[Bailly 2008] Bailly, M.; Blaise, M.; Roy, H.; Deniziak, M.; Lorber, B.; Birck, C.; Becker, H.D.; Kern, D. tRNA-dependent asparagine formation in prokaryotes: Characterization, isolation and structural and functional analysis of a ribonucleoprotein particle generating Asn-tRNAAsn (2008), Methods, 44, 146-163.
[Thompson 2008] Thompson, D.; Lazennec, C.; Plateau, P.; Simonson, T. Probing electrostatic interactions and ligand binding in aspartyl-tRNA synthetase through site-directed mutagenesis and computer simulations (2008), Proteins, 71, 1450-1460.
[Ryckelynck 2008] Ryckelynck, M.; A Paulus, C.; Frugier, M. Post-translational modifications guard yeast from misaspartylation (2008), Biochemistry, 47, 12476-12482.
[Messmer 2009] Messmer, M.; Blais, S.P.; Balg, C.; Chenevert, R.; Grenier, L.; Laguee, P.; Sauter, C.; Sissler, M.; Giege, R.; Lapointe, J.; Florentz, C. Peculiar inhibition of human mitochondrial aspartyl-tRNA synthetase by adenylate analogs (2009), Biochimie, 91, 596-603.
[Charriere 2009] Charriere, F.; ODonoghue, P.; Helgadottir, S.; Marechal-Drouard, L.; Cristodero, M.; Horn, E.K.; Soell, D.; Schneider, A. Dual targeting of a tRNAAsp requires two different aspartyl-tRNA synthetases in Trypanosoma brucei (2009), J. Biol. Chem., 284, 16210-16217.
[Bour 2009] Bour, T.; Akaddar, A.; Lorber, B.; Blais, S.; Balg, C.; Candolfi, E.; Frugier, M. Plasmodial aspartyl-tRNA synthetases and peculiarities in Plasmodium falciparum (2009), J. Biol. Chem., 284, 18893-18903.
[Ul-Haq 2010] Ul-Haq, Z.; Khan, W.; Zarina, S.; Sattar, R.; Moin, S.T. Template-based structure prediction and molecular dynamics simulation study of two mammalian aspartyl-tRNA synthetases (2010), J. Mol. Graph. Model., 28, 401-412.
[Merritt 2010] Merritt, E.A.; Arakaki, T.L.; Larson, E.T.; Kelley, A.; Mueller, N.; Napuli, A.J.; Zhang, L.; Deditta, G.; Luft, J.; Verlinde, C.L.; Fan, E.; Zucker, F.; Buckner, F.S.; Van Voorhis, W.C.; Hol, W.G. Crystal structure of the aspartyl-tRNA synthetase from Entamoeba histolytica (2010), Mol. Biochem. Parasitol., 169, 95-100.
[Messmer 2011] Messmer, M.; Florentz, C.; Schwenzer, H.; Scheper, G.C.; van der Knaap, M.S.; Marechal-Drouard, L.; Sissler, M. A human pathology-related mutation prevents import of an aminoacyl-tRNA synthetase into mitochondria (2011), Biochem. J., 433, 441-446.
[Imanaka 1995] Imanaka, T.; Lee, S.; Takagi, M.; Fujiwara, S. Aspartyl-tRNA synthetase of the hyperthermophilic archaeon Pyrococcus sp. KOD1 has a chimerical structure of eukaryotic and bacterial enzymes (1995), Gene, 164, 153-156.
[van Berge 2013] van Berge, L.; Kevenaar, J.; Polder, E.; Gaudry, A.; Florentz, C.; Sissler, M.; van der Knaap, M.S.; Scheper, G.C. Pathogenic mutations causing LBSL affect mitochondrial aspartyl-tRNA synthetase in diverse ways (2013), Biochem. J., 450, 345-350.
[Kron 2013] Kron, M.A.; Metwali, A.; Vodanovic-Jankovic, S.; Elliott, D. Nematode asparaginyl-tRNA synthetase resolves intestinal inflammation in mice with T-cell transfer colitis (2013), Clin. Vaccine Immunol., 20, 276-281.
[Neuenfeldt 2013] Neuenfeldt, A.; Lorber, B.; Ennifar, E.; Gaudry, A.; Sauter, C.; Sissler, M.; Florentz, C. Thermodynamic properties distinguish human mitochondrial aspartyl-tRNA synthetase from bacterial homolog with same 3D architecture (2013), Nucleic Acids Res., 41, 2698-2708.
[Fuengfuloy 2013] Fuengfuloy, P.; Chuawong, P.; Suebka, S.; Wattana-Amorn, P.; Williams, C.; Crump, M.P.; Songsiriritthigul, C. Overproduction of the N-terminal anticodon-binding domain of the non-discriminating aspartyl-tRNA synthetase from Helicobacter pylori for crystallization and NMR measurements (2013), Protein Expr. Purif., 89, 25-32.
[Kim 2013] Kim, K.R.; Park, S.H.; Kim, H.S.; Rhee, K.H.; Kim, B.G.; Kim, D.G.; Park, M.S.; Kim, H.J.; Kim, S.; Han, B.W. Crystal structure of human cytosolic aspartyl-tRNA synthetase, a component of multi-tRNA synthetase complex (2013), Proteins, 81, 1840-1846.
[Songsiriritthigul 2017] Songsiriritthigul, C.; Suebka, S.; Chen, C.J.; Fuengfuloy, P.; Chuawong, P. Crystal structure of the N-terminal anticodon-binding domain of the nondiscriminating aspartyl-tRNA synthetase from Helicobacter pylori (2017), Acta Crystallogr. Sect. F, 73, 62-69 .
[Schwenzer 2014] Schwenzer, H.; Scheper, G.; Zorn, N.; Moulinier, L.; Gaudry, A.; Leize, E.; Martin, F.; Florentz, C.; Poch, O.; Sissler, M. Released selective pressure on a structural domain gives new insights on the functional relaxation of mitochondrial aspartyl-tRNA synthetase (2014), Biochimie, 100, 18-26 .
[Nair 2016] Nair, N.; Raff, H.; Islam, M.T.; Feen, M.; Garofalo, D.M.; Sheppard, K. The Bacillus subtilis and Bacillus halodurans aspartyl-tRNA synthetases retain recognition of tRNAAsn (2016), J. Mol. Biol., 428, 618-630 .
[Luna 2014] Luna, E.; van Hulten, M.; Zhang, Y.; Berkowitz, O.; Lopez, A.; Petriacq, P.; Sellwood, M.A.; Chen, B.; Burrell, M.; van de Meene, A.; Pieterse, C.M.; Flors, V.; Ton, J. Plant perception of gamma-aminobutyric acid is mediated by an aspartyl-tRNA synthetase (2014), Nat. Chem. Biol., 10, 450-456 .
[Gurcha 2014] Gurcha, S.S.; Usha, V.; Cox, J.A.; Fuetterer, K.; Abrahams, K.A.; Bhatt, A.; Alderwick, L.J.; Reynolds, R.C.; Loman, N.J.; Nataraj, V.; Alemparte, C.; Barros, D.; Lloyd, A.J.; Ballell, L.; Hobrath, J.V.; Besra, G.S. Biochemical and structural characterization of mycobacterial aspartyl-tRNA synthetase AspS, a promising TB drug target (2014), PLoS ONE, 9, e113568 .
[Liu 2022] Liu, H.; Gong, X.; Deng, H.; Tan, J.; Sun, Y.; Wang, F.; Wu, W.; Zhou, Z.; Xu, R.; He, H.; Lo, C. The rice aspartyl-tRNA synthetase YLC3 regulates amino acid homeostasis and chloroplast development under low temperature (2022), Front. Plant Sci., 13, 847364.